17beta-estradiol + reduced [NADPH--hemoprotein reductase] + O2 = 16alpha,17beta-estriol + oxidized [NADPH--hemoprotein reductase] + H2O + H(+)
Rhea reaction RHEA:47332

Left side:
- 17beta-estradiol [17β-estradiol]: CHEBI:16469; formula C18H24O2, charge 0; SMILES C[C@]12CC[C@@H]3c4ccc(O)cc4CC[C@H]3[C@@H]1CC[C@@H]2O
- reduced [NADPH--hemoprotein reductase]: GENERIC:11964; reactive part FMNH2 (CHEBI:57618)
- O2 [dioxygen]: CHEBI:15379; formula O2, charge 0; SMILES O=O
Right side:
- 16alpha,17beta-estriol [estriol]: CHEBI:27974; formula C18H24O3, charge 0; SMILES C[C@]12CC[C@@H]3c4ccc(O)cc4CC[C@H]3[C@@H]1C[C@@H](O)[C@@H]2O
- oxidized [NADPH--hemoprotein reductase]: GENERIC:11965; reactive part FMN (CHEBI:58210)
- H2O [water]: CHEBI:15377; formula H2O, charge 0; SMILES O
- H(+) [hydron]: CHEBI:15378; formula H, charge 1; SMILES [H+]
Reaction SMILES (left to right): [H][C@@]12CCC3=CC(O)=CC=C3[C@@]1([H])CC[C@]1(C)[C@@H](O)CC[C@@]21[H].CC1=C(C)C=C2C(=C1)NC1=C(NC(=O)NC1=O)N2C[C@H](O)[C@H](O)[C@H](O)COP(=O)([O-])[O-].O=O>>[H][C@@]12CCC3=C(C=CC(O)=C3)[C@@]1([H])CC[C@]1(C)[C@@H](O)[C@H](O)C[C@@]21[H].CC1=C(C)C=C2C(=C1)/N=C1/C(=O)[N-]C(=O)N=C1N2C[C@H](O)[C@H](O)[C@H](O)COP(=O)([O-])[O-].[H]O[H].[H+]
Status: approved, chemically balanced.
Gene Ontology function: GO:0101020 estrogen 16-alpha-hydroxylase activity

Enzymes curated in Swiss-Prot (2 proteins, 1 organisms):
- Homo sapiens (Human): CYP3A4, Cytochrome P450 3A4 (P08684; physiological direction left-to-right; experimental; PMID:12865317, PMID:14559847); CYP2C8, Cytochrome P450 2C8 (P10632; physiological direction left-to-right; experimental; PMID:14559847)

Literature: PMID:12865317, PMID:14559847
